Organism: Homo sapiens
Modification: acetylation

Substrates and sites (the sources may list a subunit or partner of the modifying enzyme):
- H3-3B: Lys10 [SIGNOR; PMID 34811519]; Lys15 [SIGNOR; PMID 34811519]
- H3-4: Lys10 [SIGNOR; PMID 34811519]; Lys15 [SIGNOR; PMID 34811519]
- H3-5: Lys10 [SIGNOR; PMID 34811519]; Lys15 [SIGNOR; PMID 34811519]
- H3-7: Lys10 [SIGNOR; PMID 34811519]; Lys15 [SIGNOR; PMID 34811519]
- H3C13: Lys10 [SIGNOR; PMID 34811519]; Lys15 [SIGNOR; PMID 34811519]
- H3C3: Lys10 [SIGNOR; PMID 34811519]; Lys15 [SIGNOR; PMID 34811519]
- H3Y1: Lys10 [SIGNOR; PMID 34811519]
- H3Y2: Lys10 [SIGNOR; PMID 34811519]

Enzyme: TRRAP
Protein name: Transformation/transcription domain-associated protein